L-leucine biosynthesis in Xylella fastidiosa (strain M23)

Class: Amino-acid biosynthesis

Sub-pathway: L-leucine from 3-methyl-2-oxobutanoate
Step 1 of 4: 2-isopropylmalate synthase, gene leuA (XfasM23_1111), UniProt B2I596, EC 2.3.3.13
  3-methyl-2-oxobutanoate + acetyl-CoA + H2O = (2S)-2-isopropylmalate + CoA + H(+) [RHEA:21524]
  Cofactors: Mn(2+)
  Location: Cytoplasm
  Function: Catalyzes the condensation of the acetyl group of acetyl-CoA with 3-methyl-2-oxobutanoate (2-ketoisovalerate) to form 3-carboxy-3-hydroxy-4-methylpentanoate (2-isopropylmalate).
  Evidence for the pathway: by sequence model
Step 2 of 4: 3-isopropylmalate dehydratase large subunit, gene leuC (XfasM23_1485), UniProt B2I6I6, EC 4.2.1.33
  (2R,3S)-3-isopropylmalate = (2S)-2-isopropylmalate [RHEA:32287]
  Cofactors: [4Fe-4S] cluster
  Function: Catalyzes the isomerization between 2-isopropylmalate and 3-isopropylmalate, via the formation of 2-isopropylmaleate.
  Evidence for the pathway: by sequence model
Step 2 of 4: 3-isopropylmalate dehydratase small subunit, gene leuD (XfasM23_1484), UniProt B2I6I5, EC 4.2.1.33
  (2R,3S)-3-isopropylmalate = (2S)-2-isopropylmalate [RHEA:32287]
  Function: Catalyzes the isomerization between 2-isopropylmalate and 3-isopropylmalate, via the formation of 2-isopropylmaleate.
  Evidence for the pathway: by sequence model
